Pathway figure: Cross-talk between BR and drought pathways
Paper: Cross-talk of Brassinosteroid signaling in controlling growth and stress responses. Trevor Nolan, et al. Biochem J. 2017 Jul 27;474(16):2641-2661. PMC6296487, F2
Automatic matches of the figure's words to Homo sapiens gene names (unchecked): SIRT2, SIRT5, HDAC5, HDAC1, HDAC2, SIRT1, HDAC7, HDAC8, SIRT4, HDAC6, SIRT3, HDAC9, HDAC11, HDAC10, BIN2, BDKRB2, HDAC4, ABI3, HDAC3, SIRT6, SIRT7

Caption: Drought induces ABA accumulation, which promotes drought responses. ABA acts through receptors (PYR/PYL/RCAR) to inhibit PP2C repression of SnRKs, allowing SnRKs to phosphorylate downstream transcription factors (ABI3/ABI5 and others), which regulate genes for drought responses. ABA-activated OST1/SnRK2.6 also functions to regulate stomatal closure. There are several mechanisms of cross-talk between drought/ABA and BR pathways that involve the negative regulator of the BR pathway BIN2 and converge on BES1/BZR1. 1. ABA induces the expression of REM4.1 through SnRK2 and bZIP28; and REM4.1 acts to inhibit BRI1/BAK1 and thus BR signaling. 2. BAK1 and ABI1/PP2C oppositely regulate OST1/SnRK2.6 to modulate stomatal closure, providing another layer to BR–ABA cross-talk. 3. Under drought conditions, BIN2 is active, which phosphorylates and activates SnRK2.2/2.3 and ABI5. 4. During stress conditions, BES1 is ubiquitinated by SINAT E3 ubiquitin ligases and targeted for degradation through selective autophagy via phospho-regulated autophagy receptor DSK2. Phosphorylation of DSK2 by BIN2 enhances DSK2–ATG8 interactions, therefore promoting BES1 degradation. 5. Drought and ABA activate NAC family transcription factor RD26 that inhibits BES1 activity to promote drought-induced (BR-repressed) genes and inhibit drought-repressed (BR-induced) genes. 6. In contrast, under BR-promoted growth conditions, BRI1 phosphorylates and inactivates REM4.1. 7. BR-activated BES1/BZR1 inhibits ABI5 expression to inhibit ABA responses either through ABI3 (top) or by directly binding ABI5 promoter (bottom). 8. On the other hand, BES1 also inhibits RD26 transcriptional activity to promote BR-induced (drought-repressed) genes and inhibit drought-induced (BR-repressed) genes, thereby promoting BR-regulated growth.
